A glycan

Properties:
Mass: 342.3
Composition: (Fruf)1 (LGlc)1

This glycan is (Fruf)1 (LGlc)1.
KEGG glycan G09417

Cross-references:
CCSD
GlyTouCan: G67635CP
